methylxanthine N(1)-demethylase
Rhea reaction RHEA:36275

Enzyme classification: EC 1.14.13.178, methylxanthine N(1)-demethylase
Equation: theophylline + NADPH + O2 + H(+) = 3-methylxanthine + formaldehyde + NADP(+) + H2O
Participants:
- theophylline: CHEBI:28177; formula C7H8N4O2, charge 0; SMILES Cn1c(=O)c2[nH]cnc2n(C)c1=O
- NADPH [NADPH(4−)]: CHEBI:57783; formula C21H26N7O17P3, charge -4; SMILES NC(=O)C1=CN([C@@H]2O[C@H](COP(=O)([O-])OP(=O)([O-])OC[C@H]3O[C@@H](n4cnc5c(N)ncnc54)[C@H](OP(=O)([O-])[O-])[C@@H]3O)[C@@H](O)[C@H]2O)C=CC1
- O2 [dioxygen]: CHEBI:15379; formula O2, charge 0; SMILES O=O
- H(+) [hydron]: CHEBI:15378; formula H, charge 1; SMILES [H+]
- 3-methylxanthine [3-methyl-7H-xanthine]: CHEBI:62208; formula C6H6N4O2, charge 0; SMILES Cn1c(=O)[nH]c(=O)c2[nH]cnc21
- formaldehyde: CHEBI:16842; formula CH2O, charge 0; SMILES C=O
- NADP(+) [NADP(3−)]: CHEBI:58349; formula C21H25N7O17P3, charge -3; SMILES NC(=O)c1ccc[n+]([C@@H]2O[C@H](COP(=O)([O-])OP(=O)([O-])OC[C@H]3O[C@@H](n4cnc5c(N)ncnc54)[C@H](OP(=O)([O-])[O-])[C@@H]3O)[C@@H](O)[C@H]2O)c1
- H2O [water]: CHEBI:15377; formula H2O, charge 0; SMILES O
Reaction SMILES (left to right): CN1C(=O)C2=C(N=CN2)N(C)C1=O.NC(=O)C1=CN([C@@H]2O[C@H](COP(=O)([O-])OP(=O)([O-])OC[C@H]3O[C@@H](N4C=NC5=C4N=CN=C5N)[C@H](OP(=O)([O-])[O-])[C@@H]3O)[C@@H](O)[C@H]2O)C=CC1.O=O.[H+]>>CN1C(=O)NC(=O)C2=C1N=CN2.[H]C([H])=O.NC(=O)C1=CC=C[N+]([C@@H]2O[C@H](COP(=O)([O-])OP(=O)([O-])OC[C@H]3O[C@@H](N4C=NC5=C4N=CN=C5N)[C@H](OP(=O)([O-])[O-])[C@@H]3O)[C@@H](O)[C@H]2O)=C1.[H]O[H]
Status: approved, chemically balanced.
Cross-references: MetaCyc RXN-13108; KEGG R07974

Enzymes curated in Swiss-Prot (1 proteins, 1 organisms):
- Pseudomonas putida (Arthrobacter siderocapsulatus): ndmA, Methylxanthine N1-demethylase NdmA (H9N289; experimental; PMID:22328667)

Literature: PMID:22328667, PMID:20966097
